Organism: Bacillus thuringiensis subsp. konkukian (strain 97-27)

Sub-pathway: L-alanine and anthranilate from L-kynurenine
Step 1 of 1: Kynureninase, gene kynU (BT9727_2523), UniProt Q6HHX7, EC 3.7.1.3
  L-kynurenine + H2O = anthranilate + L-alanine + H(+) [RHEA:16813]
  3-hydroxy-L-kynurenine + H2O = 3-hydroxyanthranilate + L-alanine + H(+) [RHEA:25143]
  Cofactors: pyridoxal 5'-phosphate
  Function: Catalyzes the cleavage of L-kynurenine (L-Kyn) and L-3-hydroxykynurenine (L-3OHKyn) into anthranilic acid (AA) and 3-hydroxyanthranilic acid (3-OHAA), respectively.
  Evidence for the pathway: by sequence model

Pathway: L-kynurenine degradation (amino-acid degradation) in Bacillus thuringiensis subsp. konkukian (strain 97-27).
